Drug group: Pheniramine
KEGG drug group DG01100

[Class]
* Anti-allergic agent
* DG01557  Histamine receptor antagonist
* DG01482  Histamine receptor H1 antagonist

[Members]
* D08355  Pheniramine (INN)
* D01174  Pheniramine maleate (JAN/USP)

[Comment]
* ATC code: D04AA16 R06AB05
